NnrR regulon
Rhizobium etli CFN 42, RegPrecise 3

Biological process: Denitrification
Effector: Nitric oxide
Regulator family: CRP
Regulator locus tag: RHE_PF00527
Regulog: NnrR - Rhizobiales
Regulator type: Transcription factor
Regulation mode: activator
Size: 14 genes in 5 operons
Method: comparative genomics reconstruction; positions are relative to the first gene's start codon

Regulated operons:
- PF00034-RHE_PF00521-PF10006-PF01883. Site: ATTTGTCCGCTGTCAAAG at -114 (score 4.3). Genes: PF00034 (RHE_PF00520): hypothetical protein; RHE_PF00521: hypothetical protein; PF10006 (RHE_PF00522): putative universal stress protein; PF01883 (RHE_PF00523): PaaD-like protein (DUF59) involved in Fe-S cluster assembly.
- nirK-nirV-nnrR-nnrU. Sites: CGTTGAGATTACGCAAAG at -148 (score 4.7); CTTTGTGCCGGCACAAAC at -117 (score 5.2); GTTTGCGCCACGTCAAAG at -94 (score 5.1). Genes: nirK (RHE_PF00525): Copper-containing nitrite reductase (EC 1.7.2.1); nirV (RHE_PF00526): Nitrite reductase accessory protein NirV; nnrR (RHE_PF00527): Nitric oxide-responding transcriptional regulator NnrR, Crp family; nnrU (RHE_PF00528): NnrU family protein, required for expression of nitric oxide and nitrite reductases (Nir and Nor).
- nnrS. Sites: CTTTGACGTGGCGCAAAC at -125 (score 5.1); GTTTGTGCCGGCACAAAG at -102 (score 5.2); CTTTGCGTAATCTCAACG at -71 (score 4.7). Genes: nnrS (RHE_PF00524): NnrS protein involved in response to NO.
- norE. Site: CTTTGCGATCGGTCAAAG at -60 (score 5). Genes: norE (RHE_PF00514): Nitric oxide reductase activation protein NorE.
- norC-norB-norQ-norD. Site: CTTTGCGAATTAACAAAG at -112 (score 4.7). Genes: norC (RHE_PF00515): Nitric-oxide reductase subunit C (EC 1.7.99.7); norB (RHE_PF00516): Nitric-oxide reductase subunit B (EC 1.7.99.7); norQ (RHE_PF00517): Nitric oxide reductase activation protein NorQ; norD (RHE_PF00518): Nitric oxide reductase activation protein NorD.
